O-Glycan biosynthesis in Chlamydomonas reinhardtii
Subsystem of iRC1080, a genome-scale metabolic model of Chlamydomonas reinhardtii. It holds 23 reactions and 10 genes.

1. UDP-galactose:hydroxyproline 1,4-alpha-D-galactosyltransferase (A4GALT)
   Trans 4 Hydroxy L proline + UDPgalactose → Hyp(4-a1)Gal + UDP  (golgi apparatus)
   Genes: CRv4_Au5_s16_g6387_t1

2. UDP-arabinose:hydroxyproline 1,4-beta-L-arabinosyltransferase (B4ARAT)
   Trans 4 Hydroxy L proline + UDP-L-arabinose → Hyp(4-b1)Ara + UDP  (golgi apparatus)

3. UDP-galactose:O-glycan 1,2-alpha-D-galactosyltransferase (4hproaragal) (A2GALT1)
   Hyp(4-b1)Ara + UDPgalactose → Hyp(4-b1)Ara(2-a1)Gal + UDP  (golgi apparatus)
   Genes: CRv4_Au5_s16_g6387_t1

4. UDP-arabinose:O-glycan 1,2-beta-L-arabinosyltransferase (4hproaraara) (B2ARAT1)
   Hyp(4-b1)Ara + UDP-L-arabinose → Hyp(4-b1)Ara(2-b1)Ara + UDP  (golgi apparatus)

5. UDP-galactose:O-glycan 1,2-alpha-D-galactosyltransferase (4hproaraaragal) (A2GALT2)
   Hyp(4-b1)Ara(2-b1)Ara + UDPgalactose → Hyp(4-b1)Ara(2-b1)Ara(2-a1)Gal + UDP  (golgi apparatus)
   Genes: CRv4_Au5_s16_g6387_t1

6. UDP-galactose:O-glycan 1,3-alpha-D-galactosyltransferase (4hproara(aragal)gal) (A3GALT1)
   Hyp(4-b1)Ara(2-b1)Ara(2-a1)Gal + UDPgalactose → Hyp(4-b1)Ara[(2-b1)Ara(2-a1)Gal](3-a1)Gal + UDP  (golgi apparatus)
   Genes: CRv4_Au5_s16_g6387_t1

7. UDP-arabinose:O-glycan 1,2-beta-L-arabinosyltransferase (4hproara(aragalara)gal) (B2ARAT2)
   Hyp(4-b1)Ara[(2-b1)Ara(2-a1)Gal](3-a1)Gal + UDP-L-arabinose → Hyp(4-b1)Ara[(2-b1)Ara(2-a1)Gal(2-b1)Ara](3-a1)Gal + UDP  (golgi apparatus)

8. UDP-arabinose:O-glycan 1,2-beta-L-arabinosyltransferase (4hproara(aragal)galara) (B2ARAT5)
   Hyp(4-b1)Ara[(2-b1)Ara(2-a1)Gal](3-a1)Gal + UDP-L-arabinose → Hyp(4-b1)Ara[(2-b1)Ara(2-a1)Gal](3-a1)Gal(2-b1)Ara + UDP  (golgi apparatus)

9. UDP-galactose:O-glycan 1,3-alpha-D-galactosyltransferase (4hproaraara(gal)gal) (A3GALT3)
   Hyp(4-b1)Ara(2-b1)Ara(2-a1)Gal + UDPgalactose → Hyp(4-b1)Ara(2-b1)Ara[(2-a1)Gal](3-a1)Gal + UDP  (golgi apparatus)
   Genes: CRv4_Au5_s16_g6387_t1

10. S-Adenosyl-L-methionine:O-galactoglycan 6-methyltransferase (4hproaraara(gal)megal) (G6MT1)
   Hyp(4-b1)Ara(2-b1)Ara[(2-a1)Gal](3-a1)Gal + S-Adenosyl-L-methionine → Hyp(4-b1)Ara(2-b1)Ara[(2-a1)Gal](3-a1)MeGal + S-Adenosyl-L-homocysteine + H+  (golgi apparatus)

11. UDP-arabinose:O-glycan 1,5-beta-L-arabinosyltransferase (4hproaraaragalara) (B5ARAT)
   Hyp(4-b1)Ara(2-b1)Ara(2-a1)Gal + UDP-L-arabinose → Hyp(4-b1)Ara(2-b1)Ara(2-a1)Gal(5-b1)Ara + UDP  (golgi apparatus)

12. UDP-galactose:O-glycan 1,3-alpha-D-galactosyltransferase (4hproara(aragalara)gal) (A3GALT2)
   Hyp(4-b1)Ara(2-b1)Ara(2-a1)Gal(5-b1)Ara + UDPgalactose → Hyp(4-b1)Ara[(2-b1)Ara(2-a1)Gal(2-b1)Ara](3-a1)Gal + UDP  (golgi apparatus)
   Genes: CRv4_Au5_s16_g6387_t1

13. S-Adenosyl-L-methionine:O-arabinoglycan 3-methyltransferase (4hproaraaragalmeara) (A3MT)
   Hyp(4-b1)Ara(2-b1)Ara(2-a1)Gal(5-b1)Ara + S-Adenosyl-L-methionine → Hyp(4-b1)Ara(2-b1)Ara(2-a1)Gal(5-b1)MeAra + S-Adenosyl-L-homocysteine + H+  (golgi apparatus)

14. S-Adenosyl-L-methionine:O-galactoglycan 6-methyltransferase (4hproaraaramegal) (G6MT2)
   Hyp(4-b1)Ara(2-b1)Ara(2-a1)Gal + S-Adenosyl-L-methionine → Hyp(4-b1)Ara(2-b1)Ara(2-a1)MeGal + S-Adenosyl-L-homocysteine + H+  (golgi apparatus)

15. UDP-galactose:O-glycan 1,3-alpha-D-galactosyltransferase (4hproara(ara)gal) (A3GALT4)
   Hyp(4-b1)Ara(2-b1)Ara + UDPgalactose → Hyp(4-b1)Ara[(2-b1)Ara](3-a1)Gal + UDP  (golgi apparatus)
   Genes: CRv4_Au5_s16_g6387_t1

16. UDP-galactose:O-glycan 1,2-alpha-D-galactosyltransferase (4hproara(aragal)gal) (A2GALT3)
   Hyp(4-b1)Ara[(2-b1)Ara](3-a1)Gal + UDPgalactose → Hyp(4-b1)Ara[(2-b1)Ara(2-a1)Gal](3-a1)Gal + UDP  (golgi apparatus)
   Genes: CRv4_Au5_s16_g6387_t1

17. UDP-arabinose:O-glycan 1,2-beta-L-arabinosyltransferase (4hproara(ara)galara) (B2ARAT3)
   Hyp(4-b1)Ara[(2-b1)Ara](3-a1)Gal + UDP-L-arabinose → Hyp(4-b1)Ara[(2-b1)Ara](3-a1)Gal(2-b1)Ara + UDP  (golgi apparatus)

18. UDP-galactose:O-glycan 1,2-alpha-D-galactosyltransferase (4hproara(ara)galaragal) (A2GALT4)
   Hyp(4-b1)Ara[(2-b1)Ara](3-a1)Gal(2-b1)Ara + UDPgalactose → Hyp(4-b1)Ara[(2-b1)Ara](3-a1)Gal(2-b1)Ara(2-a1)Gal + UDP  (golgi apparatus)
   Genes: CRv4_Au5_s16_g6387_t1

19. UDP-galactose:O-glycan 1,2-alpha-D-galactosyltransferase (4hproara(aragal)galara) (A2GALT6)
   Hyp(4-b1)Ara[(2-b1)Ara](3-a1)Gal(2-b1)Ara + UDPgalactose → Hyp(4-b1)Ara[(2-b1)Ara(2-a1)Gal](3-a1)Gal(2-b1)Ara + UDP  (golgi apparatus)
   Genes: CRv4_Au5_s16_g6387_t1

20. UDP-arabinose:O-glycan 1,2-beta-L-arabinosyltransferase (4hproaraaraara) (B2ARAT4)
   Hyp(4-b1)Ara(2-b1)Ara + UDP-L-arabinose → Hyp(4-b1)Ara(2-b1)Ara(2-b1)Ara + UDP  (golgi apparatus)

21. UDP-galactose:O-glycan 1,2-alpha-D-galactosyltransferase (4hproaraaraaragal) (A2GALT5)
   Hyp(4-b1)Ara(2-b1)Ara(2-b1)Ara + UDPgalactose → Hyp(4-b1)Ara(2-b1)Ara(2-b1)Ara(2-a1)Gal + UDP  (golgi apparatus)
   Genes: CRv4_Au5_s16_g6387_t1

22. UDP-galactose:O-glycan 1,3-alpha-D-galactosyltransferase (4hproaraara(ara)gal) (A3GALT5)
   Hyp(4-b1)Ara(2-b1)Ara(2-b1)Ara + UDPgalactose → Hyp(4-b1)Ara(2-b1)Ara[(2-b1)Ara](3-a1)Gal + UDP  (golgi apparatus)
   Genes: CRv4_Au5_s16_g6387_t1

23. Prolyl 4-hydroxylase (PROAKGOX1), EC 1.14.11.2
   2-Oxoglutarate + O2 + L-Proline → Trans 4 Hydroxy L proline + CO2 + Succinate  (cytosol)
   Genes: CRv4_Au5_s1_g1265_t1 or CRv4_Au5_s10_g503_t1 or CRv4_Au5_s10_g832_t1 or CRv4_Au5_s11_g2702_t1 or CRv4_Au5_s2_g8491_t1 or CRv4_Au5_s3_g10359_t2 or CRv4_Au5_s3_g11339_t1 or CRv4_Au5_s5_g12237_t1 or CRv4_Au5_s8_g14848_t1